Source: MetaCyc pathway diagram

Processes:
1. spermidine + glutathione + ATP => ADP + phosphate + glutathionylspermidine + H+
   catalysed by: Gss (needs or is activated by Mg2+) (inhibited by phosphonate); GspS; TryS

Pathway name: glutathionylspermidine biosynthesis

Identifier: PWY-4121
